S-adenosyl-L-methionine biosynthesis in Synechococcus elongatus (strain ATCC 33912 / PCC 7942 / FACHB-805) (Anacystis nidulans R2)

Class: Amino-acid biosynthesis

Sub-pathway: S-adenosyl-L-methionine from L-methionine
Step 1 of 1: S-adenosylmethionine synthase, gene metK (Synpcc7942_2463), UniProt Q31KC6, EC 2.5.1.6
  L-methionine + ATP + H2O = S-adenosyl-L-methionine + phosphate + diphosphate [RHEA:21080]
  Cofactors: Mg(2+), K(+)
  Location: Cytoplasm
  Function: Catalyzes the formation of S-adenosylmethionine (AdoMet) from methionine and ATP. The overall synthetic reaction is composed of two sequential steps, AdoMet formation and the subsequent tripolyphosphate hydrolysis which occurs prior to release of AdoMet from the enzyme.
  Evidence for the pathway: by sequence model
